# 4,6-Diamino-5-formamidopyrimidine
KEGG compound C06502
Also called: 4,6-Diamino-5-N-formamidopyrimidine

[Properties]
Formula: C5H7N5O
Exact mass: 153.0651
Mol weight: 153.142

[Cross-references]
CAS: 5122-36-1
PubChem: 8733
ChEBI: 27983
NIKKAJI: J570.965B
